Fructose and Mannose Metabolism in Saccharomyces cerevisiae S288C
Subsystem of iMM904, a genome-scale metabolic model of Saccharomyces cerevisiae S288C. It holds 6 reactions and 6 genes.

- GTP + H+ + D-Mannose 1-phosphate → GDP-D-mannose + Diphosphate in the cytosol. Mannose 1 phosphate guanylyltransferase (EC 2.7.7.13), encoded by PSA1 [YDL055C].
- ATP + D-Fructose 1-phosphate → ADP + D-Fructose 1,6-bisphosphate + H+ in the cytosol. Fructose-1-phosphate kinase (EC 2.7.1.56), no gene assigned.
- D-Mannose 1-phosphate ⇌ D-Mannose 6-phosphate in the cytosol. Phosphomannomutase (EC 5.4.2.8), encoded by SEC53 [YFL045C].
- D-Mannose 6-phosphate ⇌ D-Fructose 6-phosphate in the cytosol. Mannose-6-phosphate isomerase (EC 5.3.1.8), encoded by PMI40 [YER003C].
- ATP + D-Fructose 6-phosphate → ADP + D Fructose 2 6 bisphosphate + H+ in the cytosol. 6 phosphofructo 2 kinase (EC 2.7.1.105), encoded by PFK26 [YIL107C] or PFK27 [YOL136C].
- D Fructose 2 6 bisphosphate + H2O → D-Fructose 6-phosphate + Phosphate in the cytosol. Fructose 2 6 bisphosphate 2 phosphatase (EC 3.1.3.46), encoded by FBP26 [YJL155C].

Genes: FBP26, PSA1, PMI40, PFK26, PFK27, SEC53